Complex: mRNA cleavage factor complex CFIA
Organism: Saccharomyces cerevisiae S288C
Complex Portal accession: CPX-1895
Also called: Cleavage factor IA; CF IA
Assembly: Heterohexamer

Required for the posttranscriptional maturation of mRNA 3' ends. CFI binds signal sequences at the 3' end of yeast mRNA. and is required for correct positioning of a larger protein complex, CPF (CPX-1053), which contains the catalytic subunits executing mRNA cleavage and polyadenylation. CFI (CPX-1896) and CFII recognize the processing signals of the RNA and perform the endonucleolytic cleavage, whereas CFI, polyadenylation factor I (PFI), and the single-polypeptide PAP1 are required for the polyadenylation step. CFIA forms a stable sub-complex

Properties: RNA14 and RNA15 form a stable dimer of heterodimers

Gene Ontology: mRNA binding (GO:0003729); mRNA 3'-end processing (GO:0031124); mRNA cleavage factor complex (GO:0005849)

Components:
1. RNA14 (mRNA 3'-end-processing protein RNA14, UniProt P25298), 2 copies
2. RNA15 (mRNA 3'-end-processing protein RNA15, UniProt P25299), 2 copies
3. PCF11 (Protein PCF11, UniProt P39081), 1 copy
4. CLP1 (mRNA cleavage and polyadenylation factor CLP1, UniProt Q08685), 1 copy

PDB structures: 2npi, 2l9b
Evidence: physical interaction evidence used in manual assertion (ECO:0000353); intact:EBI-3401802